1-octadecanoyl-2-(5Z,8Z,11Z,14Z-eicosatetraenoyl)-sn-glycero-3-phosphocholine + N-(acetyl)-sphing-4-enine = 1-(5Z,8Z,11Z,14Z)-eicosatetraenoyl-N-(acetyl)-sphing-4-enine + 1-octadecanoyl-sn-glycero-3-phosphocholine
Rhea reaction RHEA:57116

Left side:
- 1-octadecanoyl-2-(5Z,8Z,11Z,14Z-eicosatetraenoyl)-sn-glycero-3-phosphocholine [1-stearoyl-2-arachidonoyl-sn-glycero-3-phosphocholine]: CHEBI:74965; formula C46H84NO8P, charge 0; SMILES CCCCC/C=C\C/C=C\C/C=C\C/C=C\CCCC(=O)O[C@H](COC(=O)CCCCCCCCCCCCCCCCC)COP(=O)([O-])OCC[N+](C)(C)C
- N-(acetyl)-sphing-4-enine [N-acetylsphingosine]: CHEBI:46979; formula C20H39NO3, charge 0; SMILES CCCCCCCCCCCCC/C=C/[C@@H](O)[C@H](CO)NC(C)=O
Right side:
- 1-(5Z,8Z,11Z,14Z)-eicosatetraenoyl-N-(acetyl)-sphing-4-enine [1-O-arachidonoyl-N-acetylsphingosine]: CHEBI:76080; formula C40H69NO4, charge 0; SMILES CCCCC/C=C\C/C=C\C/C=C\C/C=C\CCCC(=O)OC[C@H](NC(C)=O)[C@H](O)/C=C/CCCCCCCCCCCCC
- 1-octadecanoyl-sn-glycero-3-phosphocholine [1-stearoyl-sn-glycero-3-phosphocholine]: CHEBI:73858; formula C26H54NO7P, charge 0; SMILES CCCCCCCCCCCCCCCCCC(=O)OC[C@@H](O)COP(=O)([O-])OCC[N+](C)(C)C
Reaction SMILES (left to right): CCCCC/C=C\C/C=C\C/C=C\C/C=C\CCCC(=O)O[C@H](COC(=O)CCCCCCCCCCCCCCCCC)COP(=O)([O-])OCC[N+](C)(C)C.CCCCCCCCCCCCC/C=C/[C@@H](O)[C@H](CO)NC(C)=O>>CCCCC/C=C\C/C=C\C/C=C\C/C=C\CCCC(=O)OC[C@H](NC(C)=O)[C@H](O)/C=C/CCCCCCCCCCCCC.CCCCCCCCCCCCCCCCCC(=O)OC[C@@H](O)COP(=O)([O-])OCC[N+](C)(C)C
Status: approved, chemically balanced.
Specific form of: N-(acetyl)-sphing-4-enine + a 1,2-diacyl-sn-glycero-3-phosphocholine = 1-O-acyl-N-(acetyl)-sphing-4-enine + a 1-acyl-sn-glycero-3-phosphocholine (RHEA:44508)

Enzymes curated in Swiss-Prot (5 proteins, 5 organisms):
- Homo sapiens (Human): PLA2G15, Lysosomal phospholipase A and acyltransferase (Q8NCC3; physiological direction left-to-right; experimental; PMID:29724779)
- Bos taurus (Bovine): PLA2G15, Lysosomal phospholipase A and acyltransferase (Q8WMP9; physiological direction left-to-right; by similarity)
- Canis lupus familiaris (Dog) (Canis familiaris): PLA2G15, Lysosomal phospholipase A and acyltransferase (Q6XPZ3; physiological direction left-to-right; by similarity)
- Mus musculus (Mouse): Pla2g15, Lysosomal phospholipase A and acyltransferase (Q8VEB4; physiological direction left-to-right; by similarity)
- Rattus norvegicus (Rat): Pla2g15, Lysosomal phospholipase A and acyltransferase (Q675A5; physiological direction left-to-right; by similarity)

Literature: PMID:29724779
